Proposed model of CD63-mediated intersection between endosomal and autophagic processes
Tetraspanin CD63 Bridges Autophagic and Endosomal Processes To Regulate Exosomal Secretion and Intracellular Signaling of Epstein-Barr Virus LMP1. Stephanie N. Hurwitz, et al. J Virol. 2018 Mar 1;92(5):e01969-17. PMC5809724, F9

Proposed model of CD63-mediated intersection between endosomal and autophagic processes. Endosomal intraluminal vesicles (ILVs) are dependent in part upon CD63 for secretion as exosomes into the extracellular space. Alternatively, multivesicular bodies (MVBs) carrying ILVs can fuse to lysosomes for degradation, where mTORC1 is activated. The autophagy pathway also converges on endosomal processes. Once autophagosomes mature from phagophores, they may fuse with MVBs to form amphisomes or autophagic vacuoles (AVs). AVs may also traffic to the plasma membrane to release EVs. Treatment of cells with chloroquine or wortmannin increases Epstein-Barr virus LMP1 secretion by inhibiting lysosomal acidification or phagophore formation, respectively, and results in decreased mTORC1 activation. Wortmannin also blocks EV uptake. Activation of autophagy by trehalose drives secretion of CD63-independent vesicles containing LMP1. Depletion of CD63 results in decreased EV secretion, likely shunting MVBs toward lysosomal or autophagosomal fusion. As a result, mTORC1 activation is increased and AVs accumulate in cells. Introduction of high levels of LMP1 drives late stages of autophagy and results in the acidification of AVs.

Automatic matches of the figure's words to Homo sapiens gene names (unchecked): CD63, MTOR, MAP1LC3A, RPTOR
